# protein ECM7
KEGG ortholog K28944
Symbol: ECM7

## Functional classification
- KEGG Orthology (KO) > Brite Hierarchies > Protein families: signaling and cellular processes > Transporters
- Transporters > Other transporters > Pores ion channels

## Genes in model organisms
- Saccharomyces cerevisiae (budding yeast): ECM7

## Cross-references
- TC: 1.H.1.4.6

## References
- Martin DC et al. New regulators of a high affinity Ca2+ influx system revealed through a genome-wide screen in yeast. J Biol Chem 286:10744-54 (2011) PMID:21252230
